MNXR173907: D-lactate dehydrogenase (cytochrome c-553)

Reaction: (R)-lactate (MNXM1371362) + 2 Oxidized-cytochromes-c553 (MNXM731964) = 2 H(+) (MNXM1) + pyruvate (MNXM23) + 2 Reduced-cytochromes-c553 (MNXM731965)
Mass and charge balanced.
Compounds:
- (R)-lactate (MNXM1371362; chebi:16004), C3H5O3, charge -1, SMILES C[C@@H](O)C(=O)[O-]
- Oxidized-cytochromes-c553 (MNXM731964; seedM:cpd27756), C34H32FeN4O4S2*2, charge -1, SMILES [*]SC(C)C1=C(C)C2=CC3=C(C(C)S[*])C(C)=C4C=C5C(C)=C(CCC(=O)[O-])C6=[N+]5[Fe-]5(N2C1=CC1=C(C)C(CCC(=O)[O-])=C([CH+]6)N15)N43
- H(+) (MNXM1; mnx:PROTON), H, charge 1, SMILES [H+]
- pyruvate (MNXM23; chebi:15361), C3H3O3, charge -1, SMILES CC(=O)C(=O)[O-]
- Reduced-cytochromes-c553 (MNXM731965; seedM:cpd28081), C34H32FeN4O4S2*2, charge -2, SMILES [*]SC(C)C1=C(C)C2=CC3=C(C(C)S[*])C(C)=C4C=C5C(C)=C(CCC(=O)[O-])C6=[N+]5[Fe-2]5(N2C1=CC1=C(C)C(CCC(=O)[O-])=C([CH+]6)N15)N43
EC numbers: 1.1.2.5 (D-lactate dehydrogenase (cytochrome c-553))

The same reaction in each source database:
- ModelSEED rxn16894 (D-lactate dehydrogenase (cytochrome c-553); (R)-lactate:ferricytochrome-c-553 2-oxidoreductase; 1.1.2.5-RXN.c): D-Lactate + 2 Oxidized-cytochromes-c553 = Pyruvate + 2 H+ + 2 Reduced-cytochromes-c553
